Reactions and enzymes of one metabolic pathway
1. UDP-glucose + vitexin = UDP + vitexin 2''-O-beta-D-glucoside
   enzyme: vitexin beta-glucosyltransferase (EC 2.4.1.105)
   note: vitexin beta-glucosyltransferase; natural substrates
   ids: KEGG R03565; MetaCyc VITEXIN-BETA-GLUCOSYLTRANSFERASE-RXN; BRENDA BR44137
2. S-adenosyl-L-methionine + vitexin 2''-O-beta-L-rhamnoside = S-adenosyl-L-homocysteine + 7-O-methylvitexin 2''-O-beta-L-rhamnoside + H+
   enzyme: vitexin 2''-O-rhamnoside 7-O-methyltransferase (EC 2.1.1.153)
   note: vitexin 2''-O-rhamnoside 7-O-methyltransferase; natural substrates
   ids: KEGG R06824; MetaCyc RXN-4981; SABIO-RK 6399; BRENDA BR48504
3. UDP-alpha-D-glucose + apigenin = vitexin + UDP + H+
   enzyme:  (EC 2.4.1)
   note: natural substrates
   ids: MetaCyc RXN-9704
4. UDP-beta-L-rhamnose + vitexin = vitexin 2''-O-beta-L-rhamnoside + UDP + H+
   enzyme:  (EC 2.4.1)
   note: natural substrates
   ids: MetaCyc RXN-9705
Gene names in square brackets are Swiss-Prot proteins with that EC number.

Pathway: vitexin and derivatives biosynthesis (MetaCyc pathway; reactions matched in BKMS-react)